HCRT: pathway-derived functional interactions
Reactome functional interaction network. Organism: Homo sapiens.

- HCRT is acted on by [catalysis, shared input] CYSLTR1, CYSLTR2.
- HCRT is functionally linked, without direction, to [same complex, shared input] GNA11, GNA14, GNA15, GNAQ, GNB1, GNG2, HCRTR1, HCRTR2.